E 4031
Homo sapiens, Comparative Toxicogenomics Database, MeSH C063968

E 4031 binds to protein:
- KCNH1 (PMID 18471075)
- KCNH2 (PMID 19260734)

E 4031 affects the localization of protein mutant form:
- KCNH2 (PMID 11741928)

E 4031 results in decreased activity of protein:
- KCNH2 (PMID 11741928)

E 4031 results in increased activity of protein mutant form:
- KCNH2 (PMID 10531299)

Interactions in context:
- E 4031 results in decreased activity of [KCNE2 protein binds to KCNH2 protein] (PMID 10219239)
- [KCNE2 protein binds to KCNH2 protein] which results in increased susceptibility to E 4031 (PMID 10219239)
- E 4031 binds to and results in decreased activity of KCNH1 protein (PMID 18497958)
- beta-Cyclodextrins analog inhibits the reaction [E 4031 results in decreased activity of KCNH2 protein] (PMID 17513944)
- E 4031 binds to and results in decreased activity of KCNH2 protein (PMID 15272206)
- E 4031 inhibits the reaction [fexofenadine results in increased activity of KCNH2 protein mutant form] (PMID 12070109)
- E 4031 inhibits the reaction [Flufenamic Acid promotes the reaction [KCNH2 protein results in increased transport of Potassium]] (PMID 12359267)
- E 4031 inhibits the reaction [KCNH2 protein results in increased transport of Thallium] (PMID 19583963, 21158687)
- E 4031 inhibits the reaction [Niflumic Acid promotes the reaction [KCNH2 protein results in increased transport of Potassium]] (PMID 12359267)
- E 4031 results in increased glycosylation of and affects the localization of KCNH2 protein mutant form (PMID 10531299)

Effects on cell and tissue processes:
- E 4031 results in increased action potential, in Stem Cells, Myocytes, Cardiac (PMID 26821276)
- E 4031 results in increased negative regulation of cardiac muscle cell contraction, in Induced Pluripotent Stem Cells, Myocytes, Cardiac (PMID 34592322)
- E 4031 results in increased negative regulation of membrane repolarization during cardiac muscle cell action potential, in Induced Pluripotent Stem Cells, Myocytes, Cardiac (PMID 34592322)
- E 4031 affects regulation of cell size, in Breast, Cell Line, Tumor (PMID 18497958)
- E 4031 affects regulation of cytosolic calcium ion concentration, in Myocytes, Cardiac, Stem Cells (PMID 28717111)
